Exploring the JAK/STAT Signaling Pathway in Hepatocellular Carcinoma: Unraveling Signaling Complexity and Therapeutic Implications
Exploring the JAK/STAT Signaling Pathway in Hepatocellular Carcinoma: Unraveling Signaling Complexity and Therapeutic Implications. Hyunjung Park, et al. Int J Mol Sci. 2023 Sep;24(18):13764. PMC10531214, F1

Schematic illustration of the JAK/STAT signaling pathway. Ligand binding to cytokine receptor leads to the formation of receptor dimerization (1). The dimerization induces the transphosphorylation of JAK as well as phosphorylation of the cytoplasmic tails of the receptors (2). STAT binds to the phosphorylated site of the receptor (3). Subsequently, JAK phosphorylates STAT recruited to the receptors (4). Phosphorylated STATs dissociate from the receptors and form a dimer (5). STAT dimers translocate into the nucleus and induce the transcription of target genes (6). There are three types of negative regulators of the JAK/STAT signaling: suppressors of cytokine signaling (SOCS), inhibiting the phosphorylation of the receptor by JAK; protein inhibitors of activated STAT (PIAS), preventing the activity of STAT transcription factors; and protein tyrosine phosphatases (PTPs), removing phosphate groups from JAKs and STATs.

Candidate Homo sapiens genes, from OCR of the figure and alias matching: IL2, IL6, IL10, IL12A, IL12B, IL17A, IFNK, IFNW1, IFNA1, IFNA2, IFNA4, IFNA5, IFNA6, IFNA7, IFNA8, IFNA10, IFNA13, IFNA14, IFNA16, IFNA17, IFNA21, IFNB1, JAK1, JAK2, JAK3, TYK2, SOAT1, STAT1, STAT2, STAT3, STAT4, STAT6, STAT5A, STAT5B, PTPRC, CISH, PTS
